# hypothetical protein (PA1762)

Organism: Pseudomonas aeruginosa PAO1
Location: Cytoplasmic
General function: proteolysis
Specific function: peptidase activity, ATP binding

## Gene Ontology
Component: integral component of membrane
Function: peptidase activity; ATP binding
Process: proteolysis